Pathway figure: GPCR inflammatory signaling from the plasma membrane
Paper: Subcellular hot spots of GPCR signaling promote vascular inflammation. Cierra A. Birch, et al. Curr Opin Endocr Metab Res. 2021 Feb;16:37-42. PMC7431397, F1
Possible Homo sapiens genes, matched automatically to the figure's text: JAK1, JAK2, JAK3, TYK2, GAA, STAT1, STAT5A, STAT6, STAT2, STAT3, STAT4, STAT5B, PLCB3, PLCB4, PLCB1, PLCB2, RHOA, MAPK3, MAPK1, PRKCA, PRKCE, PRKCG, PRKCH, PRKCQ, PRKCB, PRKCD, PRKCI, PRKCZ, PRKD3

Caption: GPCR inflammatory signaling from the plasma membrane. Activated GPCRs couple to Gq and/or G12/13 to induce phospholipase C-β (PLCβ)–induced Ca2+ mobilization, protein kinase C (PKC) activation, and RhoA signaling. These signaling cascades converge on myosin light-chain kinase (MLCK) and result in alterations in the actin cytoskeleton, adherens junctions (AJs), and consequent endothelial barrier disruption. In addition, some GPCRs signal via Gq-extracellular signal regulated kinases-(ERK)1/2 to transactivate growth factor receptors to stimulate activation of the janus kinase (JAK) and signal transducer and activator of transcription proteins (STAT) pathway to modulate transcriptional proinflammatory responses. ERK, extracellular signal regulated kinase; JAK, janus kinase; PKC, protein kinase C; PLC, phospholipase C; STAT, signal transducer and activator of transcription.
